Organisms with evidence: Arabidopsis thaliana, Acer pseudoplatanus
Source: PlantCyc 17.0

Reactions in order:
1. L-fucopyranose + ATP => β-L-fucose 1-phosphate + ADP + H+ (EC 2.7.1.52)
   enzyme: L-fucokinase [Arabidopsis thaliana], encoded by AT1G01220; evidence: PMID 18199744. Note: L-fucose is an important constituent of cell wall polysaccharides and glycoproteins. It is incorporated into these compounds from the activated intermediate GDP-β-L-fucose. FKGP is a a bifunctional enzyme that has both L-fucokinase and GDP-L-fucose pyrophosphorylase activities. For the latter, it can catalyze the reactions in both directions leading to the production of β-L-fucose 1-phosphate or GDP-β-L-fucose. FKGP catalyzes both steps of the L-fucose salvage pathway for the generation of activated GDP-β-L-fucose. This pathway seems to be of minor importance for cell wall polysaccharide biosynthesis compared to the de novo GDP-L-fucose biosynthesis pathway in Arabidopsis. Mutations of glycine 133 and glycine 830 individually reduce the GDP-L-fucose pyrophosphorylase and L-fucose kinase activities respectively, indicating that the protein has two distinct activities. The L-fucokinase activity appears to be relatively specific because a number of other sugars cannot substitute for L-fucose as substrates nor can other nucleotide triphosphates (NTPs) substitute for ATP in vitro. Similarly, GTP serves as the only nucleotide donor and β-L-fucose 1-phosphate serves as the only sugar-1-phosphate donor for the GDP-L-fucose pyrophosphorylase even though a range of substitutes were tested in vitro. Experiments using ATP, GTP, and L-fucose demonstrated that the β-L-fucose 1-phosphate generated by the enzyme is immediately used for the formation of GDP-β-L-fucose in vitro.
2. H+ + β-L-fucose 1-phosphate + GTP => GDP-β-L-fucose + pyrophosphate (EC 2.7.7.30)
   enzyme: GDP-L-fucose pyrophosphorylase [Arabidopsis thaliana], encoded by AT1G01220; evidence: PMID 18199744. Note: L-fucose is an important constituent of cell wall polysaccharides and glycoproteins. It is incorporated into these compounds from the activated intermediate GDP-β-L-fucose. FKGP is a a bifunctional enzyme that has both L-fucokinase and GDP-L-fucose pyrophosphorylase activities. For the latter, it can catalyze the reactions in both directions leading to the production of β-L-fucose 1-phosphate or GDP-β-L-fucose. FKGP catalyzes both steps of the L-fucose salvage pathway for the generation of activated GDP-β-L-fucose. This pathway seems to be of minor importance for cell wall polysaccharide biosynthesis compared to the de novo GDP-L-fucose biosynthesis pathway in Arabidopsis. Mutations of glycine 133 and glycine 830 individually reduce the GDP-L-fucose pyrophosphorylase and L-fucose kinase activities respectively, indicating that the protein has two distinct activities. The L-fucokinase activity appears to be relatively specific because a number of other sugars cannot substitute for L-fucose as substrates nor can other nucleotide triphosphates (NTPs) substitute for ATP in vitro. Similarly, GTP serves as the only nucleotide donor and β-L-fucose 1-phosphate serves as the only sugar-1-phosphate donor for the GDP-L-fucose pyrophosphorylase even though a range of substitutes were tested in vitro. Experiments using ATP, GTP, and L-fucose demonstrated that the β-L-fucose 1-phosphate generated by the enzyme is immediately used for the formation of GDP-β-L-fucose in vitro.

Genes (1): AT1G01220

This is the pathway GDP-L-fucose biosynthesis II (from L-fucose)

Identifier: PWY-6
Pathway class: GDP-sugar Biosynthesis
Expected taxonomic range: Eukaryota
References: PMID 17504814, 5704313

Summary:
General Information: L-Fucose is an important monosaccharide found in a diverse array of organisms. It is a carbohydrate component of bacterial lipopolysaccharides, mammalian and plant glycoproteins (such as the human antigenic glycoproteins or glycolipids of erythrocyte membranes) and various plant cell wall polysaccharides. It is found in xyloglucans and rhamnogalacturonans I and II. Fucosylation is performed by fucosyltransferases which require the activated form GDP-L-fucose (GDP-Fuc) as the donor substrate. The formation of UDP-Fuc occurs via two routes: a) a salvage pathway leading to the formation of UDP-Fuc from free L-fucose (this pathway), and b) a de novo synthesis route from GDP-D-mannose (GDP-L-fucose biosynthesis I (from GDP-D-mannose)). In plants, biosynthesis of GDP-L-fucose is thought to occur mainly through de novo synthesis. The primary role of the sugar salvage pathways is presumed to be in the recycling of sugars derived from the turnover of macromolecules such as polysaccharides, galactolipids and proteoglycans, which have sugar components. Although the presence of GDP-L-fucose pyrophosphorylase activity in sycamore cell cultures and corn roots has been suggested [PMID 5704313, 646802] no enzyme of this pathway have yet been described in plants.
